wighteone and luteone biosynthesis

Organisms with evidence: Glycyrrhiza echinata
Source: MetaCyc

Identifier: PWY-4502
Pathway class: Isoflavonoid Phytoalexin Biosynthesis; Isoflavonoid Biosynthesis
Part of: superpathway of isoflavonoids (via naringenin)
Linked pathways: 2'-hydroxygenistein -> kievitone biosynthesis; genistein -> isoflavonoid biosynthesis II
Expected taxonomic range: Fabaceae

Steps:
1. genistein + prenyl diphosphate => lupiwighteone + diphosphate (EC 2.5.1.-; RXN-7781)
   no enzyme is linked to this step in the database
2. genistein + prenyl diphosphate => isowighteone + diphosphate (EC 2.5.1.-; RXN-7780)
   no enzyme is linked to this step in the database
3. genistein + a reduced [NADPH-hemoprotein reductase] + oxygen => 2'-hydroxygenistein + an oxidized [NADPH-hemoprotein reductase] + H2O (EC 1.14.14.90; RXN-7141)
   enzyme: genistein 2'-hydroxylase, gene not recorded (protein isoflavone 2'-hydroxylase)
   enzyme: genistein,NADPH:oxygen oxidoreductase (2-hydroxylating), gene not recorded (protein isoflavone-2'-hydroxylase)
   enzyme: genistein 2'-hydroxylase [Glycyrrhiza echinata], encoded by CYP81E1
   follows step 1
4. 2'-hydroxygenistein + prenyl diphosphate => luteone + diphosphate (EC 2.5.1.-; RXN-7142)
   enzyme: 2-hydroxygenistein dimethylallyl transferase, gene not recorded (protein DMAPP:isoflavone dimethylallyl transferase)
5. 2'-hydroxygenistein + prenyl diphosphate => phaseoluteone + diphosphate (EC 2.5.1.-; RXN-7779)
   no enzyme is linked to this step in the database
   follows step 3
6. genistein + prenyl diphosphate => wighteone + diphosphate (EC 2.5.1.-; RXN-7143)
   enzyme: genistein dimethylallyl transferase, gene not recorded (protein DMAPP:isoflavone dimethylallyl transferase)
   follows step 1, 2

Genes (1): CYP81E1
